GMP biosynthesis in Paraburkholderia phymatum (strain DSM 17167 / CIP 108236 / LMG 21445 / STM815) (Burkholderia phymatum)

Class: Purine metabolism

Sub-pathway: GMP from XMP (L-Gln route)
Step 1 of 1: GMP synthase [glutamine-hydrolyzing], gene guaA (Bphy_1312), UniProt B2JIA0, EC 6.3.5.2
  XMP + L-glutamine + ATP + H2O = GMP + L-glutamate + AMP + diphosphate + 2 H(+) [RHEA:11680]
  Evidence for the pathway: by sequence model
